Transport, Golgi in Plasmodium cynomolgi strain B
Subsystem of iAM_Pc455, a genome-scale metabolic model of Plasmodium cynomolgi strain B. It holds 2 reactions.
The model file names no subsystems; reactions are grouped by the subsystem or pathway that their identifiers have in BiGG, VMH, KEGG or MetaCyc, so a group may be only a fragment of its pathway.

1. S-Adenosylhomocysteine transport, Golgi
   S-Adenosyl-L-homocysteine [cytosol] ⇌ S-Adenosyl-L-homocysteine [golgi apparatus]

2. S-Adenosyl-L-methionine transport (Golgi)
   S-Adenosyl-L-methionine [cytosol] ⇌ S-Adenosyl-L-methionine [golgi apparatus]